GG1, guanine nucleotide-binding protein subunit gamma 1 (Arabidopsis thaliana)

Lipid-related gene in the LIPID MAPS Proteome Database (LMP010452). Gene ID 825517. UniProt Q9FDX9.

Synonyms: AGG1; ATAGG1; GG1; Ggamma-subunit 1; HETEROTRIMERIC G PROTEIN GAMMA-SUBUNIT
Summary: heterotrimeric G protein gamma-subunit (AGG1) mRNA
Disruption Phenotype: Enhanced susceptibility to Alternaria brassicicola, Plectosphaerella cucumerina and Fusarium oxysporum associated with a disturbed expression of genes involved in cell wall metabolism (e.g. lower xylose content in cell walls). Reduced induction of the plant defensin gene PDF1.2, and decreased sensitivity to methyl jasmonate (MeJA). Hypersensitive to auxin- mediated induction of lateral roots, within the central cylinder, attenuating acropetally transported auxin signaling. Enhanced sensitivity to glucose and mannitol during seed germination. Abnormal roots architecture. {ECO:0000269 PubMed:17468261, ECO:0000269 PubMed:19948787, ECO:0000269 PubMed:20862254, ECO:0000269 PubMed:21980142, ECO:0000269 PubMed:22209167}.
Function: Guanine nucleotide-binding proteins (G proteins) are involved as a modulator or transducer in various transmembrane signaling systems. The beta and gamma chains are required for the GTPase activity, for replacement of GDP by GTP, and for G protein- effector interaction. Involved in the abscisic acid (ABA) and ethylene signaling pathways. Regulates acropetal transport of auxin (IAA) in roots and hypocotyls, and thus modulates root architecture (e.g. lateral root formation). The heterotrimeric G- protein controls defense responses to necrotrophic and vascular fungi probably by modulating cell wall-related genes expression; involved in resistance to fungal pathogens such as Alternaria brassicicola, Plectosphaerella cucumerina and Fusarium oxysporum. {ECO:0000269 PubMed:17383830, ECO:0000269 PubMed:17468261, ECO:0000269 PubMed:19948787, ECO:0000269 PubMed:20862254, ECO:0000269 PubMed:21980142, ECO:0000269 PubMed:22209167}.
Induction: Induced locally by Alternaria brassicicola but systemically by Fusarium oxysporum. {ECO:0000269 PubMed:17468261}.
Similarity: Contains 1 G protein gamma domain. {ECO:0000305}.
Subcellular Location: Cell membrane. Golgi apparatus membrane. Golgi apparatus, trans-Golgi network membrane. Cytoplasm. Note=Localized to the cell membrane when attached to beta subunit GB1. Present in the cytoplasm when associated with NUDT7.
Subunit: G proteins are composed of 3 units, alpha, beta and gamma. Interacts with the beta subunit GB1. The dimer GB1-GG1 interacts with NDL1, NDL2 and NDL3. Binds to NUDT7. {ECO:0000269 PubMed:11121078, ECO:0000269 PubMed:17158913, ECO:0000269 PubMed:17468261, ECO:0000269 PubMed:19948787, ECO:0000269 PubMed:22068106}.
Tissue Specificity: Mostly expressed in seedlings (especially at the hypocotyl/root junction), young cauline leaves, open flowers, and floral stems, and, to a lower extent, in roots (restricted to the stele), rosette leaves (restricted to veins), siliques, and unopened floral buds. Also present in hydathods. {ECO:0000269 PubMed:11121078, ECO:0000269 PubMed:17468261, ECO:0000269 PubMed:18441222}.
GO function: GTP binding (ISS); signal transducer activity (IEA)
GO process: acropetal auxin transport (IMP); defense response to fungus, incompatible interaction (IMP); G-protein coupled receptor signaling pathway (IEA); lateral root development (IMP); protein palmitoylation (ISS); protein prenylation (ISS); seed germination (IMP)
GO component: cytoplasm (IDA); Golgi apparatus (IDA); heterotrimeric G-protein complex (IDA); plasma membrane (IDA)
Domains: G-protein gamma-like domain